Organism: Saccharomyces cerevisiae S288C

Components:
YNG2 (Chromatin modification-related protein YNG2, UniProt P38806)
EPL1 (Enhancer of polycomb-like protein 1, UniProt P43572)
ESA1 (Histone acetyltransferase ESA1, UniProt Q08649)

EC: 2.3.1.48
Rhea reactions: RHEA:21992
Evidence: biological system reconstruction evidence based on inference from background scientific knowledge used in manual assertion (ECO:0005547)
References: PMID 24843044, PMID 12782659, PMID 15196461

Complex: Piccolo NuA4 histone acetyltransferase complex
Complex Portal accession: CPX-3185
Also called: piccolo HAT; picNuA4

Histone acetyltransferase complex which is involved in transcriptional activation of selected genes, principally by acetylation of nucleosomal histone H4 and H2A. Strongly prefers chromatin over free histones as substrate. Also acts as the catalytic core of the 1.3-MDa NuA4 histone acetyltransferase complex (CPX-3155).

Properties: Epl1 conserved N-terminal domain bridges Esa1 and Yng2 together, stimulating Esa1 catalytic activity and enabling acetylation of chromatin substrates.

Gene Ontology: nucleosome (GO:0000786); Piccolo NuA4 histone acetyltransferase complex (GO:0032777); histone acetyltransferase activity (GO:0004402); nucleosome binding (GO:0031491)